EMG1: pathway-derived functional interactions
Reactome functional interaction network. Organism: Homo sapiens.

EMG1 is acted on by [activation, catalysis] EXOSC10, EXOSC5, MTREX, XRN2.
EMG1 is acted on by [activation, same complex, shared input] FCF1, HEATR1, NOL11, NOL6, RPS14, RPS2, RPS6, RPS7, RPS9, RRP36, RRP7A, UTP15, UTP18, UTP4, WDR43, WDR75.
EMG1 is acted on by [activation] BOP1, FTSJ3, NCL, NIP7, NOL12, RBM28, RPS11, RPS13, RPS15A, RPS16, RPS23, RPS24, RPS27, RPS27L, RPS28, RPS3A, RPS5, RPS8, RRP1.
EMG1 is acted on by [catalysis] C1D, EXOSC1, EXOSC2, EXOSC3, EXOSC4, EXOSC6, EXOSC7, EXOSC8, EXOSC9, MPHOSPH6.
EMG1 is functionally linked, without direction, to [same complex] BMS1, DCAF13, DDX47, DDX49, DDX52, DHX37, FBL, IMP3, IMP4, KRR1, MPHOSPH10, NOC4L, NOP14, NOP56, NOP58, PDCD11, PWP2, RCL1, RRP9, SNU13, TBL3, UTP11, UTP14A, UTP20, UTP25, UTP3, UTP6, WDR3, WDR36, WDR46.